MNXR204533: reaction in the MetaNetX namespace

Reaction: diclofenac beta-D-glucosiduronic acid [side 1] = diclofenac beta-D-glucosiduronic acid [side 2]
Mass and charge balanced. Transport between compartments.
Compounds:
- diclofenac beta-D-glucosiduronic acid (MNXM510850; chebi:59609), C20H19Cl2NO8, charge 0, SMILES O=C(CC1=CC=CC=C1NC1=C(Cl)C=CC=C1Cl)O[C@@H]1O[C@H](C(=O)O)[C@@H](O)[C@H](O)[C@H]1O

The same reaction in each source database:
- VMH DCF_GLCt: Diclofenac Acyl Glucuronide [extracellular] => Diclofenac Acyl Glucuronide [cytosol]
- VMH DCF_GLCtex: Diclofenac Acyl Glucuronide [extracellular] => Diclofenac Acyl Glucuronide [periplasm]
